# GlcC regulon

Organism: Agrobacterium tumefaciens str. C58 (Cereon)
Source: RegPrecise 3
Regulator type: Transcription factor
Regulation mode: activator (repressor)
Size: 5 genes in 3 operons
Method: comparative genomics reconstruction; positions are relative to the first gene's start codon

Regulated operons:
Operon lysR
  Site: AACTGGTATTCTTTCTTTACCACTT at -85 (score 4.9)
  lysR (Atu0664): Transcriptional regulator, LysR family, in glycolate utilization operon
Operon glcC
  Site: AACTGGATAGAATAATTGACCAGTA at -90 (score 4.9)
  glcC (Atu0662): Glycolate utilization operon transcriptional activator
Operon glcD-glcE-glcF
  Site: AAGTGGTAAAGAAAGAATACCAGTT at -51 (score 5.6)
  glcD (Atu0665): Glycolate dehydrogenase (EC 1.1.99.14), subunit GlcD
  glcE (Atu0666): Glycolate dehydrogenase (EC 1.1.99.14), FAD-binding subunit GlcE
  glcF (Atu0667): Glycolate dehydrogenase (EC 1.1.99.14), iron-sulfur subunit GlcF

Biological process: Glycolate utilization
Effector: Glycolate
Regulator family: GntR/Others
Regulator locus tag: Atu0662
Regulog: GlcC - Rhizobiales
